Key results of metabolic alterations and deduced pathways involved during infection
Staphylococcus aureus Infection Reduces Nutrition Uptake and Nucleotide Biosynthesis in a Human Airway Epithelial Cell Line. Philipp Gierok, et al. Metabolites. 2016 Dec;6(4):41. PMC5192447, F9

Key results of metabolic alterations and deduced pathways involved during infection. The summary graphic shows metabolic differences between control cells and cells after exposure to S. aureus measured at indicated time points. Names of metabolites are written in regular font, metabolic pathways in bold font and cellular processes in italic font. Green coloured labels indicate increased concentrations or higher activity and red labels indicate decreased concentrations or reduced activity. The pentose-phosphate pathway (PP-pathway) is coloured blue to indicate a changed flux of carbon during infection, which was only detectable when azaserine is present.
